Curated chemical-gene interactions, Comparative Toxicogenomics Database
Organism: Mus musculus

Effects on cell and tissue processes:
- the compound results in increased cell differentiation, in Embryonic Structures, Cell Line, Tumor (PMID 9202179)

Compound: Dithizone (MeSH D004230)
